Pathway figure: Systematic Review of Transcriptional Dysregulation in Huntington’s Disease Studied by RNA Sequencing
Paper: A Systematic Review of Transcriptional Dysregulation in Huntington’s Disease Studied by RNA Sequencing. Bimala Malla, et al. Front Genet. 2021;12:751033. PMC8554124, F9
Candidate Homo sapiens genes, from OCR of the figure and alias matching: DNAJB1, HSPA1B, HSPB1

Caption: Key differentially expressed genes (DEGs) and pathways potentially responsible for HD pathology. The diagram summarizes the key DEGs and pathways generated from data synthesis, which may explain the differential vulnerability of indirect pathway medium spiny neurons (iMSNs) compared to other cell types in brain.
